RNA Polymerase II (unphosphorylated):TFIIF complex (RNA Polymerase II (unphosphorylated):TFIIF complex [nucleoplasm])
Signalling relations curated in SPIKE. Organism: Homo sapiens.
Generated from Reactome RNA_Polymerase_II__unphosphorylated__TFIIF_complex__nucleoplasm_1. Matched to Reactome RNA polymerase II (phosphorylated):TFIIF complex [nucleoplasm]. Matched to Reactome RNA Polymerase II holoenzyme complex (hyperphosphorylated):TFIIF complex [nucleoplasm]

- Complex with members: RNA Polymerase II holoenzyme complex (unphosphoryl, TFIIF
- Member of: CE:Pol II CTD:Spt5 complex (complex); pol II open pre-initiation complex (complex); Early elongation complex with hyperphosphorylated (complex); capped pre-mRNA:CBC:RNA Pol II (phosphorylated) co (complex); Spliceosomal active C complex with lariat containi (complex)